Ortholog: polycystin 2
KEGG ortholog K04986
Symbol: PKD2

[Diseases]
  Polycystic kidney disease (H00542)

[Functional classification]
  KEGG Orthology (KO) > Brite Hierarchies > Protein families: signaling and cellular processes > Cilium and associated proteins
  KEGG Orthology (KO) > Brite Hierarchies > Protein families: signaling and cellular processes > Ion channels
  Cilium and associated proteins > Primary cilia and associated proteins > Other primary cilia associated proteins
  Ion channels > Voltage-gated cation channels > Transient receptor potential channel (TRP)

[Genes in model organisms]
  Homo sapiens (human): PKD2
  Mus musculus (house mouse): Pkd2
  Drosophila melanogaster (fruit fly): Pkd2
  Caenorhabditis elegans (nematode): pkd-2
  Rattus norvegicus (rat): Pkd2
  Danio rerio (zebrafish): pkd2

[Cross-references]
  GO: 0005262
  TC: 1.A.5.2.1 1.A.5.2.4

[References]
  Nauli SM et al. Polycystins 1 and 2 mediate mechanosensation in the primary cilium of kidney cells. Nat Genet 33:129-37 (2003) PMID:12514735
